Decitabine and cedazuridine
KEGG drug D11848
Also called: Inqovi (TN)

## Properties
Component: Decitabine, Cedazuridine

## Efficacy
Hematologic disease treatment

## Diseases
Myelodysplastic syndrome

## Classification
Anatomical Therapeutic Chemical (ATC) classification > L ANTINEOPLASTIC AND IMMUNOMODULATING AGENTS > L01 ANTINEOPLASTIC AGENTS > L01B ANTIMETABOLITES > L01BC Pyrimidine analogues > L01BC58 Decitabine, combinations
USP drug classification > Antineoplastics > Antineoplastics, Other > Antineoplastics, Miscellaneous > Cedazuridine/ Decitabine
New drug approvals in the USA [br08319.html] > New molecular entities and new therapeutic biological products
New drug approvals in Europe [br08329.html] > European public assessment reports (EPAR) authorised medicine

## Comment
ATC code: L01BC58
Product: D11848<US>

## Cross-references
PubChem: 433774523
